Organism: Streptococcus pyogenes serotype M4 (strain MGAS10750)

Member: D-alanine--D-alanine ligase, gene ddl (MGAS10750_Spy1266), UniProt Q1J5W7, EC 6.3.2.4
  2 D-alanine + ATP = D-alanyl-D-alanine + ADP + phosphate + H(+) [RHEA:11224]
  Cofactors: Mg(2+), Mn(2+)
  Location: Cytoplasm
  Evidence for the pathway: by sequence model
Member: Phospho-N-acetylmuramoyl-pentapeptide-transferase, gene mraY (MGAS10750_Spy1475), UniProt Q1J5G1, EC 2.7.8.13
  UDP-N-acetyl-alpha-D-muramoyl-L-alanyl-gamma-D-glutamyl-L-lysyl-D-alanyl-D-alanine + di-trans,octa-cis-undecaprenyl phosphate = Mur2Ac(oyl-L-Ala-gamma-D-Glu-L-Lys-D-Ala-D-Ala)-di-trans,octa-cis-undecaprenyl diphosphate + UMP [RHEA:21920]
  Cofactors: Mg(2+)
  Location: Cell membrane; Multi-pass membrane protein
  Function: Catalyzes the initial step of the lipid cycle reactions in the biosynthesis of the cell wall peptidoglycan: transfers peptidoglycan precursor phospho-MurNAc-pentapeptide from UDP-MurNAc-pentapeptide onto the lipid carrier undecaprenyl phosphate, yielding undecaprenyl-pyrophosphoryl-MurNAc-pentapeptide, known as lipid I.
  Evidence for the pathway: by sequence model
Member: UDP-N-acetylenolpyruvoylglucosamine reductase, gene murB (MGAS10750_Spy0976), UniProt Q1J6Q7, EC 1.3.1.98
  UDP-N-acetyl-alpha-D-muramate + NADP(+) = UDP-N-acetyl-3-O-(1-carboxyvinyl)-alpha-D-glucosamine + NADPH + H(+) [RHEA:12248]
  Cofactors: FAD
  Location: Cytoplasm
  Evidence for the pathway: by sequence model
Member: UDP-N-acetylmuramate--L-alanine ligase, gene murC (MGAS10750_Spy0285), UniProt Q1J8C6, EC 6.3.2.8
  UDP-N-acetyl-alpha-D-muramate + L-alanine + ATP = UDP-N-acetyl-alpha-D-muramoyl-L-alanine + ADP + phosphate + H(+) [RHEA:23372]
  Location: Cytoplasm
  Function: Cell wall formation.
  Evidence for the pathway: by sequence model
Member: UDP-N-acetylmuramoylalanine--D-glutamate ligase, gene murD (MGAS10750_Spy1361), UniProt Q1J5S5, EC 6.3.2.9
  UDP-N-acetyl-alpha-D-muramoyl-L-alanine + D-glutamate + ATP = UDP-N-acetyl-alpha-D-muramoyl-L-alanyl-D-glutamate + ADP + phosphate + H(+) [RHEA:16429]
  Location: Cytoplasm
  Evidence for the pathway: by sequence model
Member: UDP-N-acetylmuramoyl-L-alanyl-D-glutamate--L-lysine ligase, gene murE (MGAS10750_Spy0321), UniProt Q1J890, EC 6.3.2.7
  UDP-N-acetyl-alpha-D-muramoyl-L-alanyl-D-glutamate + L-lysine + ATP = UDP-N-acetyl-alpha-D-muramoyl-L-alanyl-gamma-D-glutamyl-L-lysine + ADP + phosphate + H(+) [RHEA:17969]
  Location: Cytoplasm
  Evidence for the pathway: by sequence model
Member: UDP-N-acetylglucosamine--N-acetylmuramyl-(pentapeptide) pyrophosphoryl-undecaprenol N-acetylglucosamine transferase, gene murG (MGAS10750_Spy1360), UniProt Q1J5S6, EC 2.4.1.227
  Mur2Ac(oyl-L-Ala-gamma-D-Glu-L-Lys-D-Ala-D-Ala)-di-trans,octa-cis-undecaprenyl diphosphate + UDP-N-acetyl-alpha-D-glucosamine = beta-D-GlcNAc-(1->4)-Mur2Ac(oyl-L-Ala-gamma-D-Glu-L-Lys-D-Ala-D-Ala)-di-trans,octa-cis-undecaprenyl diphosphate + UDP + H(+) [RHEA:23192]
  Location: Cell membrane; Peripheral membrane protein; Cytoplasmic side
  Evidence for the pathway: by sequence model
Member: Glutamate racemase, gene murI (MGAS10750_Spy0297), UniProt Q1J8B4, EC 5.1.1.3
  L-glutamate = D-glutamate [RHEA:12813]
  Function: Provides the (R)-glutamate required for cell wall biosynthesis.
  Evidence for the pathway: by sequence model

Pathway: peptidoglycan biosynthesis (cell wall biogenesis) in Streptococcus pyogenes serotype M4 (strain MGAS10750).
